# succinate receptor 1
KEGG ortholog K10042
Symbol: SUCNR1, GPR91

Pathways
  cAMP signaling pathway (map04024)

Functional classification
  KEGG Orthology (KO) > Brite Hierarchies > Protein families: signaling and cellular processes > G protein-coupled receptors
  G protein-coupled receptors > Rhodopsin family > Base and nucleoside > Purine / pyrimidine

Genes in model organisms
  Homo sapiens (human): SUCNR1
  Mus musculus (house mouse): Sucnr1
  Rattus norvegicus (rat): Sucnr1

References
  He W et al. Citric acid cycle intermediates as ligands for orphan G-protein-coupled receptors. Nature 429:188-93 (2004) PMID:15141213
